# growth factor
Organism: Homo sapiens
Source: UniProt_keyword, functional category of intercellular communication
Parent category: ligand

Members (125):
- , AMH, AREG, ARTN, BDNF, BMP1, BMP10, BMP15, BMP2, BMP3, BMP4, BMP5, BMP6, BMP7, BMP8A, BMP8B, BTC, CCN3, CCN6, CD320, CDNF, CLEC11A, CRIPTO3, CSF1, CSF2, CSF3, CXCL1, CXCL12, EFEMP1, EGF, EPGN, EREG, FGF1, FGF10, FGF11, FGF12, FGF14, FGF16, FGF17, FGF18, FGF19, FGF2, FGF20, FGF21, FGF22, FGF23, FGF3, FGF4, FGF5, FGF6
- FGF7, FGF8, FGF9, GDF1, GDF10, GDF11, GDF2, GDF3, GDF5, GDF6, GDF7, GDF9, GDNF, GMFB, GMFG, GPI, HBEGF, HDGF, HGF, IGF1, IGF2, IL11, IL12A, IL2, IL3, IL34, IL4, IL5, IL6, IL7, IL9, INHA, INHBA, INHBB, INHBC, INHBE, KITLG, LEFTY1, LEFTY2, LIF, MANF, MDK, MIA, MSTN, NGF, NODAL, NRG1, NRG2, NRG3, NRG4
- NRTN, NTF3, NTF4, OGN, PDGFA, PDGFB, PDGFC, PDGFD, PGF, PPBP, PROK1, PSPN, PTN, TFF1, TGFA, TGFB1, TGFB2, TGFB3, THBS4, TYMP, VEGFA, VEGFB, VEGFC, VEGFD, VGF